Pathway: acetyl-CoA biosynthesis
Organism: Rhodopseudomonas palustris (strain ATCC BAA-98 / CGA009)

Class: Metabolic intermediate biosynthesis

Sub-pathway: acetyl-CoA from acetate
Step 1 of 2: Acetate kinase, gene ackA (RPA4566), UniProt Q6N143, EC 2.7.2.1
  acetate + ATP = acetyl phosphate + ADP [RHEA:11352]
  Cofactors: Mg(2+), Mn(2+)
  Location: Cytoplasm
  Function: Catalyzes the formation of acetyl phosphate from acetate and ATP. Can also catalyze the reverse reaction.
  Evidence for the pathway: by sequence model
